# C8x-C8y:*-O2a:C8x+C8y-C8x+C8y; O1a-O2a:*-C1a:C8y-C8y
KEGG reaction class RC01916 (atom-type changes at the reaction centre, the different atoms and the matched atoms)

Substrate-product pairs:
- 2'-Hydroxyformononetin / 7-Hydroxy-2',4',5'-trimethoxyisoflavone

Reactions:
- 2'-Hydroxyformononetin <=> 7-Hydroxy-2',4',5'-trimethoxyisoflavone (R07735)

Pathways:
- Isoflavonoid biosynthesis (rn00943)
- Biosynthesis of secondary metabolites (rn01110)
